Organism: Homo sapiens

Regulation collected from pathway and interaction resources:
- Signalling regulators without a cited paper, each activates [this gene product]: CASP3 [KEGG]

Intercellular roles and location: intracellular, plasma membrane, transmembrane, transporter

Target: XKR4
Identifier: Q5GH76
Protein name: XK-related protein 4